# QdoR - Bacillales

Organism: Bacillales
Source: RegPrecise 3
Regulator type: Transcription factor
Regulation mode: repressor
Genomes: Bacillus subtilis subsp. subtilis str. 168 (5 genes); Bacillus licheniformis DSM 13 (2 genes); Bacillus pumilus SAFR-032 (1 genes); Bacillus amyloliquefaciens FZB42 (2 genes)
Most common sites: ATAGACCAGTCACTATAT, TTATATAAGTCGCTCTAC, TTATATAGAACGGTCTAG, ATATATAGACTGGTCTAA, ATAGACCGATCAGTATAA, TTATATCAATTGGTCTAT

Regulated gene orthologs, most conserved first:
- lmrB (Lincomycin resistance protein lmrB): 3 of 4 genomes (BSU02670, BLi01310, RBAM_002980)
- qdoR (Transcriptional regulator of multidrug resistance regulon, TetR family): 2 of 4 genomes (BSU39990, BLi01311)
- lmrA (Transcriptional repressor of multidrug resistance regulon, TetR family): 2 of 4 genomes (BSU02680, RBAM_002990)
- qodI (Quercetin 2,3-dioxygenase): 2 of 4 genomes (BSU39980, BPUM_0236)
- yxaH (Putative transporter protein): 1 of 4 genomes (BSU39970)

Biological process: Multidrug resistance
Effector: Quercetin; Fisetin; Tamarixetin; Galangin
Regulator family: TetR
